Organism: Homo sapiens
Source: UniProt location, location

Members (4):
- HABP4, MB, MEF2C, SLC8A3

Category: Sarcoplasm